Type: chemical
Organism: Homo sapiens

Targets:
[this chemical] down-regulates PIK3CD by chemical inhibition. Other

Regulator: PIK-294
Identifier: CID:24905149